Phenols (cpd36595) in ModelSEED biochemistry

formula C6HOR5, charge 0; SMILES *c1c(*)c(*)c(O)c(*)c1*

Synonyms: a phenol; arenols

MetaCyc Phenols; ChEBI 33853

Formed in:
- H2O + Aryl-Dialkyl-Phosphate <=> H+ + Dialkyl-phosphates + Phenols (rxn43502, EC 3.1.8.1)
- H2O + Phenyl-Acetates <=> Acetate + H+ + Phenols (rxn48258, EC 3.1.1.2)
- H2O + Aryl-sulfates <=> Sulfate + H+ + Phenols (rxn48514, EC 3.1.6.1)
- H+ + a methoxylated aromatic compound + a [Co(I) methoxylated-aromatic-compound-specific corrinoid protein] <=> Phenols + a [methyl-Co(III) methoxylated-aromatic-compound-specific corrinoid protein] (rxn57609)
- Aryl-sulfates + Phenols <=> Aryl-sulfates + Phenols (rxn60735)
Consumed in:
- 3-phosphoadenylylsulfate + Phenols <=> Adenosine 3-5-bisphosphate + H+ + Aryl-sulfates (rxn42097)
- UDP-glucose + Phenols <=> UDP + H+ + Aryl-beta-D-Glucosides (rxn45627)